MNXR145124: galactinol--raffinose galactosyltransferase

Reaction: raffinose (MNXM1108339) + alpha-D-galactosyl-(1->3)-1D-myo-inositol (MNXM1371206) = inositol (MNXM727692) + stachyose (MNXM729340)
Mass and charge balanced.
Compounds:
- raffinose (MNXM1108339; chebi:16634), C18H32O16, charge 0, SMILES OC[C@H]1O[C@H](OC[C@H]2O[C@H](O[C@]3(CO)O[C@H](CO)[C@@H](O)[C@@H]3O)[C@H](O)[C@@H](O)[C@@H]2O)[C@H](O)[C@@H](O)[C@H]1O
- alpha-D-galactosyl-(1->3)-1D-myo-inositol (MNXM1371206; chebi:17505), C12H22O11, charge 0, SMILES OC[C@H]1O[C@H](O[C@@H]2[C@@H](O)[C@H](O)[C@@H](O)[C@H](O)[C@@H]2O)[C@H](O)[C@@H](O)[C@H]1O
- inositol (MNXM727692; chebi:24848), C6H12O6, charge 0, SMILES OC1C(O)C(O)C(O)C(O)C1O
- stachyose (MNXM729340; chebi:17164), C24H42O21, charge 0, SMILES OC[C@H]1O[C@H](OC[C@H]2O[C@H](OC[C@H]3O[C@H](O[C@]4(CO)O[C@H](CO)[C@@H](O)[C@@H]4O)[C@H](O)[C@@H](O)[C@@H]3O)[C@H](O)[C@@H](O)[C@H]2O)[C@H](O)[C@@H](O)[C@H]1O
EC numbers: 2.4.1.67 (galactinol--raffinose galactosyltransferase)

The same reaction in each source database:
- SABIO-RK 3217: Raffinose + 1-alpha-D-Galactosyl-myo-inositol = myo-Inositol + Stachyose
